Reaction: UTP:alpha-D-xylose-1-phosphate uridylyltransferase
KEGG reaction R01471

[Equation]
UTP + alpha-D-Xylose 1-phosphate <=> Diphosphate + UDP-D-xylose

[Compounds]
* Diphosphate (C00013, H4P2O7)
* UTP (C00075, C9H15N2O15P3)
* UDP-D-xylose (C00190, C14H22N2O16P2)
* alpha-D-Xylose 1-phosphate (C03737, C5H11O8P)

[Substrate-product pairs]
* UDP-D-xylose / alpha-D-Xylose 1-phosphate (RC00002)

[Pathways]
* Amino sugar and nucleotide sugar metabolism (map00520)
* Metabolic pathways (map01100)

[Enzymes]
* UTP---xylose-1-phosphate uridylyltransferase (EC 2.7.7.11)
* UTP-monosaccharide-1-phosphate uridylyltransferase (EC 2.7.7.64)

[Orthologs]
* UDP-sugar pyrophosphorylase (USP, K12447): Arabidopsis USP

[Cross-references]
* RHEA: 18392
